MNXR180276: TR_met437_c_p

Reaction: 2-hydroxy-2-methylbutyronitrile [side 1] = 2-hydroxy-2-methylbutyronitrile [side 2]
Mass and charge balanced. Transport between compartments.

The same reaction in each source database:
- ModelSEED rxn33153 (TR_met437_c_p): 2-hydroxy-2-methylbutyronitrile [inside] = 2-hydroxy-2-methylbutyronitrile [outside]
